glycosylphosphatidylinositol-anchored high density lipoprotein-binding protein 1
KEGG ortholog K20001
Symbol: GPIHBP1

## Diseases
- Hyperlipoproteinemia, type I (H00154)
- Primary hyperchylomicronemia (H01784)

## Functional classification
- KEGG Orthology (KO) > Brite Hierarchies > Protein families: signaling and cellular processes > Glycosylphosphatidylinositol (GPI)-anchored proteins
- Glycosylphosphatidylinositol (GPI)-anchored proteins > Antigens

## Genes in model organisms
- Homo sapiens (human): GPIHBP1
- Mus musculus (house mouse): Gpihbp1
- Rattus norvegicus (rat): Gpihbp1

## Cross-references
- GO: 0008035 0035478

## References
- Young SG et al. GPIHBP1, an endothelial cell transporter for lipoprotein lipase. J Lipid Res 52:1869-84 (2011) doi:10.1194/jlr.R018689
